MNXR160537: phosphoethanolamine transferase c C16 1

Reaction: 1' 4' bisphosphoethanolamin lipidIVa + 1,2-Diacyl-sn-glycerol (dihexadec-9-enoyl, n-C16:1) = 1' Phosphoethanolamin lipidIVa + Phosphatidylethanolamine (dihexadec-9enoyl, n-C16:1)
Not balanced or not checked.
Compounds:
- 1' 4' bisphosphoethanolamin lipidIVa (MNXM1091613; biggM:14denlipidA)
- 1,2-Diacyl-sn-glycerol (dihexadec-9-enoyl, n-C16:1) (MNXM3774; biggM:12dgr161), C35H64O5, charge 0, SMILES CCCCCCC=CCCCCCCCC(=O)OCC(CO)OC(=O)CCCCCCCC=CCCCCCC
- 1' Phosphoethanolamin lipidIVa (MNXM147659; biggM:enlipidA)
- Phosphatidylethanolamine (dihexadec-9enoyl, n-C16:1) (MNXM739592; biggM:pe161), C37H70NO8P, charge 0, SMILES CCCCCCC=CCCCCCCCC(=O)OCC(COP(=O)([O-])OCC[NH3+])OC(=O)CCCCCCCC=CCCCCCC

The same reaction in each source database:
- BiGG PETNENLA161pp (phosphoethanolamine transferase c C16 1): 1,2-Diacyl-sn-glycerol (dihexadec-9-enoyl, n-C16:1) + 1' 4' bisphosphoethanolamin lipidIVa C72H138N4O29P4 = Phosphatidylethanolamine (dihexadec-9enoyl, n-C16:1) + 1' Phosphoethanolamin lipidIVa C70H132N3O26P3
